TNFRSF1B
Type: protein
Organism: Homo sapiens
Identifier: P20333
Protein name: Tumor necrosis factor receptor superfamily member 1B

Curated causal relations that act on it:
TNF (Tumor necrosis factor) up-regulates the activity of TNFRSF1B by binding.
  Evidence (PMID 14732063): [...] two distinct types of TNF-Rs have been identified and molecularly cloned: TNF-R55 (also referred to as TNFR1, p55 or CD120a) and TNF-R75 (also called TNFR2, p75 or CD120b)
  Evidence (PMID 17151142): These data indicate that myogenic activation of p38 requires TNF-alpha receptor-mediated signaling
  Evidence (PMID 12040173; Homo sapiens): The binding of tnf to tnf-r1 triggers a series of intracellular events that ultimately result in the activation of two major transcription factors, nuclear factor kb (nf-kb) and c-jun.

SMURF2 (E3 ubiquitin-protein ligase SMURF2) up-regulates the activity of TNFRSF1B by ubiquitination.
  Evidence (PMID 18671942; Homo sapiens): However, co-transfection of Smurf2, but not Smurf2-C/A, drastically increased the potential of TNF-R2 to induce JNK phosphorylation. In conclusion, these results indicate that Smurf2 is able to ubiquitinate TNF-R2, which is further enhanced by the TRAF2-mediated targeting of Smurf2 to TNF-R2.

ASB3 (Ankyrin repeat and SOCS box protein 3) destabilizes TNFRSF1B by binding.
  Evidence (PMID 15899873; Homo sapiens, HEK-293 cell): While the ankyrin repeats of ASB3 interact with the C-terminal 37 amino acids of TNF-R2, the SOCS box of ASB3 is responsible for recruiting the E3 ubiquitin ligase adaptors Elongins-B/C, leading to TNF-R2 ubiquitination on multiple lysine residues within its C-terminal region. Downregulation of ASB3 expression by a small interfering RNA inhibited TNF-R2 degradation and potentiated TNF-R2-mediated cytotoxicity. The data presented here implicate ASB3 as a negative regulator of TNF-R2-mediated cellular responses to TNF-alpha by direct targeting of TNF-R2 for ubiquitination and proteasome-mediated degradation

VCB-Cul2 (complex: VHL, RBX1, CUL2, ELOC, ELOB) destabilizes TNFRSF1B by polyubiquitination.
  Evidence (PMID 15899873; Homo sapiens, HEK-293 cell): While the ankyrin repeats of ASB3 interact with the C-terminal 37 amino acids of TNF-R2, the SOCS box of ASB3 is responsible for recruiting the E3 ubiquitin ligase adaptors Elongins-B/C, leading to TNF-R2 ubiquitination on multiple lysine residues within its C-terminal region. Downregulation of ASB3 expression by a small interfering RNA inhibited TNF-R2 degradation and potentiated TNF-R2-mediated cytotoxicity. The data presented here implicate ASB3 as a negative regulator of TNF-R2-mediated cellular responses to TNF-alpha by direct targeting of TNF-R2 for ubiquitination and proteasome-mediated degradation